# Fibroblasts
Organism: Homo sapiens
Source: CellTypist, cell type

Members (13):
COL1A1, COL1A2, DCN, DPT, EBF2, GLT8D2, MXRA5, NTRK2, OLFML1, PRRX1, SFRP1, SMOC2, SRPX